Reaction: guanosine (MNXM1103400) + H2O (WATER) = beta-D-ribopyranose (MNXM732914) + guanine (MNXM733114)
Mass and charge balanced.
Compounds:
- guanosine (MNXM1103400; chebi:16750), C10H13N5O5, charge 0, SMILES NC1=NC2=C(N=CN2[C@@H]2O[C@H](CO)[C@@H](O)[C@H]2O)C(=O)N1
- H2O (WATER; mnx:WATER), H2O, charge 0, SMILES [H]O[H]
- beta-D-ribopyranose (MNXM732914; chebi:27476), C5H10O5, charge 0, SMILES O[C@@H]1[C@H](O)[C@H](O)CO[C@H]1O
- guanine (MNXM733114; chebi:16235), C5H5N5O, charge 0, SMILES NC1=NC2=C(N=CN2)C(=O)N1

The same reaction in each source database:
- ModelSEED: H2O + Guanosine = Guanine + Ribose

Names: RXN0-366; reac_1151

Source identifiers: ModelSEED rxn30982
MetaNetX MNXR179551
